EC 4.2.3.170: 4-epi-cubebol synthase (BRENDA)

Rabe, P.; Schmitz, T.; Dickschat, J.S. Mechanistic investigations on six bacterial terpene cyclases (2016), Beilstein J. Org. Chem., 12, 1839-1850.
Organisms: Streptosporangium roseum, Streptosporangium roseum DSM 43021
Protein: UniParc: UPI0005B99664 [Streptosporangium roseum, Streptosporangium roseum DSM 43021]
Natural substrates and products: (2E,6E)-farnesyl diphosphate + H2O -> 4-epi-cubebol + diphosphate [Streptosporangium roseum, Streptosporangium roseum DSM 43021]
Substrates and products: (2E,6E)-farnesyl diphosphate + H2O -> 4-epi-cubebol + diphosphate (no activity with geranyl diphosphate and geranylgeranyl diphosphate) [Streptosporangium roseum, Streptosporangium roseum DSM 43021]
Temperature optimum: 28 °C (assay at) [Streptosporangium roseum]
Cloning: expression in Escherichia coli BL21 [Streptosporangium roseum]

Rabe, P.; Dickschat, J.S. The EIMS fragmentation mechanisms of the sesquiterpenes corvol ethers A and B, epi-cubebol and isodauc-8-en-11-ol (2016), Beilstein J. Org. Chem., 12, 1380-1394 .
Organisms: Streptosporangium roseum, Streptosporangium roseum DSM 43021
Natural substrates and products: (2E,6E)-farnesyl diphosphate + H2O -> 4-epi-cubebol + diphosphate [Streptosporangium roseum, Streptosporangium roseum DSM 43021]
Substrates and products: product determination and identification by EIMS fragmentation and MS spectrometry, overview. Analysis of different cyclization products from farnesyl diphosphate by action of different enzymes [Streptosporangium roseum, Streptosporangium roseum DSM 43021]
Cloning: recombinant enzyme expression in Escherichia coli strain BL21 [Streptosporangium roseum]
Names used: epi-cubebol synthase [Streptosporangium roseum]